Glycosylphosphatidylinositol-anchor biosynthesis in Trypanosoma brucei brucei

Class: Glycolipid biosynthesis

Member: GPI mannosyltransferase 3, gene GPI10, UniProt P86935, EC 2.4.1.-
  Location: Endoplasmic reticulum membrane; Multi-pass membrane protein
  Function: Mannosyltransferase involved in glycosylphosphatidylinositol-anchor biosynthesis. Transfers the third alpha-1,2-mannose to Man2-GlcN-acyl-PI during GPI precursor assembly.
